Decrease, GLI1/2 translocation to nucleus leads to Decrease, GLI1/2 target gene expression
Key event relationship 2721, AOP-Wiki
Upstream event: Decrease, GLI1/2 translocation to nucleus
Downstream event: Decrease, GLI1/2 target gene expression

Taxa (evidence): mouse (high), human (low)
Life stages: Embryo (high)
Sex: Unspecific

Part of:
- Antagonism of Smoothened receptor leading to orofacial clefting (AOP 460)

Description:
The Glioma-associated onocogene (Gli) family of zinc finger transcription factors (Gli1, Gli2, Gli3) are the primarily downstream effectors of the Hedgehog (HH) signaling cascade. When HH ligand binds to Patched (PTCH), its’ inhibition on SMO is relieved. SMO this then able to accumulate to the tip of primary cilium in its’ active form (Corbit, Aanstad et al. 2005, Rohatgi, Milenkovic et al. 2007, Kim, Kato et al. 2009). SMO causes the GLI family to become dislodged from their complex with the negative regulator of HH signaling, Suppressor of Fused (Sufu) (Kogerman, Grimm et al. 1999, Pearse, Collier et al. 1999, Stone, Murone et al. 1999, Tukachinsky, Lopez et al. 2010). The GLI-Sufu complex maintains retention of Gli in the cytosol allowing for exposure to phosphorylation via protein kinase A (PKA) which inhibits downstream signal transduction (Tuson, He et al. 2011). When SMO is activated, the GLI2/3-Sufu complex is dismantled allowing for retrograde transport of GLI back into the nucleus (Kim, Kato et al. 2009). This relocation then leads to signaling to effectors resulting in the activation of the GLI transcription factors and the subsequent induction of SHH target gene expression (Alexandre, Jacinto et al. 1996, Von Ohlen and Hooper 1997).
The GLI family is found in both a long activator form (GliA) or a proteolytically cleaved repressor form (GliR). Current understanding is that Gli3 functions primarily as a repressor while Gli1 and Gli2 function mainly as activators of the pathway and that recruitment of SMO to the cilium leads to an increase in the ratio of GliA:GliR (Hui and Angers 2011, Liu 2016). Downstream transcription is primarily activated by Gli2 and repressed by Gli3 (Wang, Fallon et al. 2000, Bai, Auerbach et al. 2002, Persson, Stamataki et al. 2002). Gli1 serves primarily as an activator of transcription and works through amplification of the activated state (Park, Bai et al. 2000).

Evidence collection:
Pubmed was used as the primary database for evidence collection. Searches are organized by the date and search terms used in the supplementary table. Search results were initially screened through review of the title and abstract for potential for data relating GLI translocation and GLI target gene expression. Each selected publication and its’ data were then examined to determine if support or lack thereof existed for this KER. Papers that did not show any data relating to this KER were discarded. The search terms used are organized below in Table 1.
Table 1: KER 2721 literature search

Weight of evidence:
The evidence presented for this KER is low.The relationship between GLI1/2 translocation and a decrease in GLI1/2 target gene expression relocation has been shown indirectly in multiple mouse models through disruption of SHH signaling at the level of SMO. From our understanding of the SHH pathway, we can infer that disruption of the SHH signaling pathway at the level of SMO is causing a decrease in GLI1/2 translocation and it is this that is causing the altered gene expression While clear evidence that disruption of SHH signaling leads to altered gene expression especially those of the Fox family, insufficient evidence exists for the direct relationship between GLI1/2 translocation and SHH target gene expression. The evidence also lacks direct human applicability as all presented work was performed in vitro on murine models or in vitro on murine cell lines.

Biological plausibility:
SHH signaling is well established to be essential for proper embryonic development in vertebrates including mice and humans. Activation of the pathway results in a downstream signaling cascade resulting in the relocation of GLI to the nucleus and subsequent gene transcription (Carballo, Honorato et al. 2018).

Empirical evidence:
- In vitro
- A mouse cNCC line (09-1) with the expression signature (AP-2alpha (Tfap2a, Twist1, Sox9, Cd44) was used to study whether foxf2 is a target of SHH signalling. Addition of SHH ligand (0.4µg/ml) was found to upregulate both GLI1 and Foxf2. This upregulation was completely blocked by the addition of vismodegib (120nm)(Everson, Fink et al. 2017).
- To determine if SHH pathway inhibition was downstream for GANT 61 and GANT 58, a Sufu-null MEF cell line was used. Treatment of cells with either GANT at 10µm led to a significant reduction of SHH target genes GLI1 and Hip1 as determined by qPCR. As expected, cyclopamine was unable to inhibit signalling in this system as activation occurs downstream of SMO. GANT 61 is believed to act through addition of the modification to GLI1 that compromises its’ ability to properly bind DNA (Lauth, Bergström et al. 2007).
- GLI activators bind to the GACCACCCA motif to promote transcription of GLI1, PTCH1, PTCH2, HHIP1, MYCN, CCND1, CCND2, BCL2, CFLAR, FOXF1, FOXL1, PRDM1 (BLIMP1), JAG2, GREM1, and Follistatin (Katoh and Katoh 2009)
- Using a 3D microphysiological model loaded with 3T3 SHH lightII and GMSM-K GFP SHH cells a gradient of PTCH1 correlating with the distance from the epithelium secreting SHH ligand (Johnson, Vitek et al. 2021).
- In vivo
- In situ hybridization was used to determine expression of GLI1 in C57BL/6J mice to better understanding temporal SHH signalling. At GD 9.0 no difference was found between control and embryos exposed to cyclopamine (120mg/kg/day). GLI1 was downregulated in the ventral frontonasal prominence (FNP) of clomipramine exposed embryos by GD 9.25. FNP tissue was micro dissected and cDNA microarray analysis was performed. 210 genes were found to be dysregulated including a significant enrichment to the forkhead box (Fox) family. RT-PCR confirmed significant down regulation of the SHH target genes GLI1 and PTCH1 as well as nine Fox members: Foxa2, Foxb2, Foxc1, Foxc2, Foxd1, Foxe1, Foxf1, Foxf2, Foxl1. Two members of the fox family, Foxm1 and Foxo1 were not found to differentially expressed in either the cDNA microarray or RT-PCR (Everson, Fink et al. 2017).
- Using mutant Osr2-IresCre;Smoc/c mice Foxf2 and Foxf1were found to be positively regulated by SHH-SMO signalling. Expression of Osr2 was found to be reduced by E13.5 in the mutants. Expression of Osr1, Pax9, Tbx22 were not found to be altered (Lan and Jiang 2009).
- o To study whether SHH signaling regulates the developmental fate of the ecto-mesenchyme via regulation of gene activity in the facial primordia, Wnt1-Cre;Smon/c, (removal of SHH signaling) and Wnt1-Cre;R26SmoM2 (activation of SHH signaling). Positive regulation from SHH activity was found for Foxc2, Foxd1, Foxd2, Foxf1, and Foxf2. The Fox genes were found to be dissimilar in expression pattern with spatial activation even with uniform activation of the SHH pathway. Foxc2 and Foxd1 were found to be expressed ubiquitously in the MNA except at the midline, while Foxf1 is expressed at the lateral ends. Foxd2 and Foxf2 are both expressed along the mediolateral axis with Foxd2 having an increasing gradient from medial to lateral and Foxf2 having an opposing gradient (Jeong, Mao et al. 2004). These data support that disrupting GLI1/2 translocation via disruption of the SHH signaling pathway disrupts transcription of Foxc2, Foxd1, Foxd2, Foxf1, and Foxf2.

Uncertainties and inconsistencies:
None identified

Quantitative understanding:
The quantitative understanding for this KER is low. Studies to investigate response-response relationship as well as time scale have not been conducted or were not found in the literature review. The empirical evidence presented establishes that disruption of SHH signaling results in the altered gene expression of SHH target genes. There is a need for more studies to address the dose-response and time course relationship of this linkage.

Feedback loops:
Positive feedback loop of gene expression from GLI1 and negative feedback loop for PTCH1, PTCH2, HHIP1 (Katoh and Katoh 2009)

Taxonomic applicability:
All presented evidence for the relationship is performed in mice. The relationship is biologically plausible in human, but to date no specific experiments have addressed this question.

References:
Alexandre, C., A. Jacinto and P. W. Ingham (1996). "Transcriptional activation of hedgehog target genes in Drosophila is mediated directly by the cubitus interruptus protein, a member of the GLI family of zinc finger DNA-binding proteins." Genes Dev 10(16): 2003-2013.
Bai, C. B., W. Auerbach, J. S. Lee, D. Stephen and A. L. Joyner (2002). "Gli2, but not Gli1, is required for initial Shh signaling and ectopic activation of the Shh pathway." Development 129(20): 4753-4761.
Carballo, G. B., J. R. Honorato, G. P. F. de Lopes and T. C. L. d. S. e. Spohr (2018). "A highlight on Sonic hedgehog pathway." Cell Communication and Signaling 16(1): 11.
Corbit, K. C., P. Aanstad, V. Singla, A. R. Norman, D. Y. R. Stainier and J. F. Reiter (2005). "Vertebrate Smoothened functions at the primary cilium." Nature 437(7061): 1018-1021.
Everson, J. L., D. M. Fink, J. W. Yoon, E. J. Leslie, H. W. Kietzman, L. J. Ansen-Wilson, H. M. Chung, D. O. Walterhouse, M. L. Marazita and R. J. Lipinski (2017). "Sonic hedgehog regulation of Foxf2 promotes cranial neural crest mesenchyme proliferation and is disrupted in cleft lip morphogenesis." Development 144(11): 2082-2091.
Hui, C. C. and S. Angers (2011). "Gli proteins in development and disease." Annu Rev Cell Dev Biol 27: 513-537.
Jeong, J., J. Mao, T. Tenzen, A. H. Kottmann and A. P. McMahon (2004). "Hedgehog signaling in the neural crest cells regulates the patterning and growth of facial primordia." Genes Dev 18(8): 937-951.
Johnson, B. P., R. A. Vitek, M. M. Morgan, D. M. Fink, T. G. Beames, P. G. Geiger, D. J. Beebe and R. J. Lipinski (2021). "A Microphysiological Approach to Evaluate Effectors of Intercellular Hedgehog Signaling in Development." Front Cell Dev Biol 9: 621442.
Katoh, Y. and M. Katoh (2009). "Hedgehog target genes: mechanisms of carcinogenesis induced by aberrant hedgehog signaling activation." Curr Mol Med 9(7): 873-886.
Kim, J., M. Kato and P. A. Beachy (2009). "Gli2 trafficking links Hedgehog-dependent activation of Smoothened in the primary cilium to transcriptional activation in the nucleus." Proc Natl Acad Sci U S A 106(51): 21666-21671.
Kogerman, P., T. Grimm, L. Kogerman, D. Krause, A. B. Undén, B. Sandstedt, R. Toftgård and P. G. Zaphiropoulos (1999). "Mammalian suppressor-of-fused modulates nuclear-cytoplasmic shuttling of Gli-1." Nat Cell Biol 1(5): 312-319.
Lan, Y. and R. Jiang (2009). "Sonic hedgehog signaling regulates reciprocal epithelial-mesenchymal interactions controlling palatal outgrowth." Development 136(8): 1387-1396.
Lauth, M., A. Bergström, T. Shimokawa and R. Toftgård (2007). "Inhibition of GLI-mediated transcription and tumor cell growth by small-molecule antagonists." Proc Natl Acad Sci U S A 104(20): 8455-8460.
Liu, K. J. (2016). "Craniofacial Ciliopathies and the Interpretation of Hedgehog Signal Transduction." PLoS Genet 12(12): e1006460.
Park, H. L., C. Bai, K. A. Platt, M. P. Matise, A. Beeghly, C. C. Hui, M. Nakashima and A. L. Joyner (2000). "Mouse Gli1 mutants are viable but have defects in SHH signaling in combination with a Gli2 mutation." Development 127(8): 1593-1605.
Pearse, R. V., 2nd, L. S. Collier, M. P. Scott and C. J. Tabin (1999). "Vertebrate homologs of Drosophila suppressor of fused interact with the gli family of transcriptional regulators." Dev Biol 212(2): 323-336.
Persson, M., D. Stamataki, P. te Welscher, E. Andersson, J. Böse, U. Rüther, J. Ericson and J. Briscoe (2002). "Dorsal-ventral patterning of the spinal cord requires Gli3 transcriptional repressor activity." Genes Dev 16(22): 2865-2878.
Rohatgi, R., L. Milenkovic and M. P. Scott (2007). "Patched1 regulates hedgehog signaling at the primary cilium." Science 317(5836): 372-376.
Stone, D. M., M. Murone, S. Luoh, W. Ye, M. P. Armanini, A. Gurney, H. Phillips, J. Brush, A. Goddard, F. J. de Sauvage and A. Rosenthal (1999). "Characterization of the human suppressor of fused, a negative regulator of the zinc-finger transcription factor Gli." J Cell Sci 112 ( Pt 23): 4437-4448.
Tukachinsky, H., L. V. Lopez and A. Salic (2010). "A mechanism for vertebrate Hedgehog signaling: recruitment to cilia and dissociation of SuFu-Gli protein complexes." J Cell Biol 191(2): 415-428.
Tuson, M., M. He and K. V. Anderson (2011). "Protein kinase A acts at the basal body of the primary cilium to prevent Gli2 activation and ventralization of the mouse neural tube." Development 138(22): 4921-4930.
Von Ohlen, T. and J. E. Hooper (1997). "Hedgehog signaling regulates transcription through Gli/Ci binding sites in the wingless enhancer." Mech Dev 68(1-2): 149-156.
Wang, B., J. F. Fallon and P. A. Beachy (2000). "Hedgehog-regulated processing of Gli3 produces an anterior/posterior repressor gradient in the developing vertebrate limb." Cell 100(4): 423-434.